Organism: Homo sapiens
Location: Mitochondrion
General function: Involved in magnesium ion binding
Domains: Iso_dh (PF00180)

Reactions:
reaction R00709 (experimental data)

Associated metabolites:
Magnesium; Manganese; NAD; NADH; Isocitric acid; Oxoglutaric acid; Carbon dioxide; Hydrogen Ion

Pathways:
2-ketoglutarate dehydrogenase complex deficiency (SMP00549); 2-Oxocarboxylic acid metabolism (map01210); Citrate cycle (TCA cycle) (map00020); Citric Acid Cycle (SMP00057); Congenital lactic acidosis (SMP00546); Fumarase deficiency (SMP00547); Glutaminolysis and Cancer (SMP02298); Mitochondrial complex II deficiency (SMP00548); Pyruvate dehydrogenase deficiency (E2) (SMP00551); Pyruvate dehydrogenase deficiency (E3) (SMP00550); The oncogenic action of 2-hydroxyglutarate (SMP02291); The oncogenic action of D-2-hydroxyglutarate in  Hydroxygluaricaciduria (SMP02359); The Oncogenic Action of Fumarate (SMP02295); The oncogenic action of L-2-hydroxyglutarate in  Hydroxygluaricaciduria (SMP02358); The Oncogenic Action of Succinate (SMP02292); Warburg Effect (SMP00654)

Gene Ontology:
Biological process: 2-oxoglutarate metabolic process; tricarboxylic acid cycle; isocitrate metabolic process; NADH metabolic process
Cellular component: mitochondrial matrix
Component: organelle; membrane-bounded organelle; intracellular membrane-bounded organelle; mitochondrion
Function: ion binding; cation binding; metal ion binding; binding; nucleotide binding; catalytic activity; magnesium ion binding; oxidoreductase activity; nad or nadh binding; oxidoreductase activity, acting on ch-oh group of donors; oxidoreductase activity, acting on the ch-oh group of donors, nad or nadp as acceptor; isocitrate dehydrogenase activity; isocitrate dehydrogenase (nad+) activity
Molecular function: electron carrier activity; NAD binding; magnesium ion binding; isocitrate dehydrogenase (NAD+) activity
Process: metabolic process; cellular metabolic process; oxidation reduction; cofactor metabolic process; coenzyme metabolic process; acetyl-coa metabolic process; acetyl-coa catabolic process; tricarboxylic acid cycle

References:
PMID 14702039, PMID 15489334, PMID 19608861, PMID 11780052, PMID 17974005, PMID 18806796

Protein: Isocitrate dehydrogenase [NAD] subunit beta, mitochondrial (gene IDH3B, UniProt O43837, HMDBP00897, locus 20p13); also called Isocitric dehydrogenase subunit beta, NAD(+)-specific ICDH subunit beta